Regulated entity: LATS2
Type: protein
Organism: Homo sapiens
Identifier: Q9NRM7
Protein name: Serine/threonine-protein kinase LATS2

Curated causal relations that act on it:
(R)-adrenaline (small molecule) up-regulates LATS2 (indirect).
  Evidence (PMID 23075495; Homo sapiens): On the other hand, galfas-coupled signals, such as epinephrine and glucagon, induce kinase activity of lats1/2, leading to phosphorylation and yap/taz.

GCG (Pro-glucagon) up-regulates LATS2 (indirect).
  Evidence (PMID 23075495; Homo sapiens): On the other hand, galfas-coupled signals, such as epinephrine and glucagon, induce kinase activity of lats1/2, leading to phosphorylation and yap/taz.

MOB1A (MOB kinase activator 1A) up-regulates LATS2 by binding.
  Evidence (PMID 21084559; Homo sapiens; Lats1 and Lats2 are nuclear Dbf2-related (NDR) family protein kinases.): Lats1/2 are activated by association with the highly homologous scaffold proteins mps one binder kinase activator-like 1a (mobkl1a) and 1b (mobkl1b), which are collectively referred to as mob1

MOB1B (MOB kinase activator 1B) up-regulates LATS2 by binding.
  Evidence (PMID 21084559; Homo sapiens; Lats1 and Lats2 are nuclear Dbf2-related (NDR) family protein kinases.): Lats1/2 are activated by association with the highly homologous scaffold proteins mps one binder kinase activator-like 1a (mobkl1a) and 1b (mobkl1b), which are collectively referred to as mob1.

Mob1 (protein family: MOB1B, MOB1A) up-regulates LATS2 by binding.
  Evidence (PMID 21084559; Homo sapiens; Lats1 and Lats2 are nuclear Dbf2-related (NDR) family protein kinases.): Lats1/2 are activated by association with the highly homologous scaffold proteins mps one binder kinase activator-like 1a (mobkl1a) and 1b (mobkl1b), which are collectively referred to as mob1.

NF2 (Merlin) up-regulates LATS2 by binding.
  Evidence (PMID 24012335; Homo sapiens; The opposite changes in Lats/YAP and Mst1/2 phosphorylation upon loss of NF2 therefore argue against the generally assumed linear model in which NF2 signals through activation of Mst1/2): As expected, the nf2-/- fc-912 cells were defective in lats1/2 phosphorylation (figure s2e-f). Subcellular fractionation revealed a significant increase of endogenous lats1/2 in the cytoplasmic relative to the membrane fraction in the nf2-/- fc-912 schwann cells compared to the nf2+/+ fh-912 schwann cells (figure 2e). This localization defect was rescued by re-expression of nf2

AURKA (Aurora kinase A) up-regulates LATS2 by phosphorylation at Ser380 (ATLARRDsLQKPGLE), Ser83 (ALREIRYsLLPFANE).
  Evidence (PMID 21822051; Homo sapiens): In the present study, aurora a was demonstrated to phosphorylate lats2 on serine 380 (s380) during mitosistogether, the results suggest that the aurora a-lats1/2-aurora b axis might be a novel pathway that regulates accurate mitotic progression by ensuring the proper mitotic localization of lats2.
  Evidence (PMID 15147269; Homo sapiens): On the basis of these observations, we conclude that s83 of lats2 is a phosphorylation target of aurora-a and this phosphorylation plays a role of the centrosomal localization of lats2.

PRKACA (cAMP-dependent protein kinase catalytic subunit alpha) up-regulates LATS2 by phosphorylation.
  Evidence (PMID 23644383; Mus musculus, NIH-3T3 cell): Here, we show that cyclic amp (camp)-dependent protein kinase (pka) phosphorylates lats and thereby enhances its activity sufficiently to phosphorylate yap on ser381.

STK3 (Serine/threonine-protein kinase 3) up-regulates LATS2 by phosphorylation at Ser872 (HQRCLAHsLVGTPNY), Thr1041 (EHAFYEFtFRRFFDD).
  Evidence (PMID 21808241; Homo sapiens): Activation of mst1/2 leads to phosphorylation and activation of their direct substrates, lats1/2.
  Evidence (PMID 23431053; Homo sapiens): MST1/2 directly phosphorylate Lats1/2 at the hydrophobic motif (Lats1 T1079 and Lats2 T1041), and this phosphorylation is required for Lats1/2 activation

STK3/4 (protein family: STK4, STK3) up-regulates LATS2 by phosphorylation.
  Evidence (PMID 21808241; Homo sapiens; inferred from 70% family members): Activation of mst1/2 leads to phosphorylation and activation of their direct substrates, lats1/2.

STK4 (Serine/threonine-protein kinase 4) up-regulates LATS2 by phosphorylation at Thr1041 (EHAFYEFtFRRFFDD), Ser872 (HQRCLAHsLVGTPNY).
  Evidence (PMID 23431053; Homo sapiens): MST1/2 directly phosphorylate Lats1/2 at the hydrophobic motif (Lats1 T1079 and Lats2 T1041), and this phosphorylation is required for Lats1/2 activation
  Evidence (PMID 21808241; Homo sapiens): Activation of mst1/2 leads to phosphorylation and activation of their direct substrates, lats1/2.

AMOTL2 (Angiomotin-like protein 2) up-regulates the activity of LATS2 by relocalization.
  Evidence (PMID 34404733; Homo sapiens, HEK-293 cell): Ubiquitinated AMOTL2 then serves as a physical docking site for LATS2, which phosphorylates YAP to promote its cytoplasmic retention and degradation.

F-actin_assembly (phenotype) down-regulates LATS2 (indirect).
  Evidence (PMID 23450633; Homo sapiens): Ga12/13 recruitment of rho-gefs causes rhoa activation and f-actin assembly, which promotes lats1/lat2 inactivation by an unknown, but myosin-independent mechanism.

F2R (Proteinase-activated receptor 1) down-regulates LATS2 (indirect).
  Evidence (PMID 22972936; Homo sapiens, HEK-293 cell): Par1 acts through g12/13 and rho gtpase to inhibit the lats1/2 kinase.

lysophosphatidic acids (small molecule) down-regulates LATS2 (indirect).
  Evidence (PMID 22863277; Mus musculus, MEF cell): Serum-borne lysophosphatidic acid (lpa) and sphingosine 1-phosphophate (s1p) act through g12/13-coupled receptors to inhibit the hippo pathway kinases lats1/2, thereby activating yap and taz transcription coactivators, which are oncoproteins repressed by lats1/2.

sphingosine 1-phosphate (small molecule) down-regulates LATS2 (indirect).
  Evidence (PMID 22863277; Homo sapiens, HEK-293 cell): Serum-borne lysophosphatidic acid (lpa) and sphingosine 1-phosphophate (s1p) act through g12/13-coupled receptors to inhibit the hippo pathway kinases lats1/2, thereby activating yap and taz transcription coactivators, which are oncoproteins repressed by lats1/2.

DCAF1 (DDB1- and CUL4-associated factor 1) destabilizes LATS2 by binding.
  Evidence (PMID 25026211; Homo sapiens, H-MESO-1 cell): CRL4 DCAF1 ubiquitylates and inhibits Lats.

VEPH1 (Ventricular zone-expressed PH domain-containing protein homolog 1) represses the expression of LATS2 by transcriptional regulation (indirect).
  Evidence (PMID 22055343; Homo sapiens, neuron; In the neuronal differentiation): Melted represses warts transcription to disrupt hippo pathway activity and specify rh5 fate wts and melt repress each other s transcription in a double negative, bistable feedback loop that directs robust expression of either rh5 or rh6 in r9

Cullin4-RBX1-DDB1 (complex: RBX1, CUL4A, DDB1, CRBN) destabilizes LATS2 by ubiquitination.
  Evidence (PMID 25026211; Homo sapiens, H-MESO-1 cell): CRL4 DCAF1 ubiquitylates and inhibits Lats.